PITPNM2 (Homo sapiens): relations recorded in Comparative Toxicogenomics Database
This database curates links between chemicals and genes. Its gene-to-gene pairs are inferred by rule, often only because both genes are linked to the same chemical, so the cited papers may not show a direct effect.

PITPNM2 has its expression controlled by NOG [PMID 27188386]; TGFB1 [PMID 30165855].
PITPNM2 is affected by 17beta-estradiol [PMID 30165855, 31614463]; 2,3,7,8-tetrachlorodibenzodioxine [PMID 22903824]; 4,4'-sulfonyldiphenol [PMID 31601247]; Arsenic [PMID 25304211]; CGP 52608 [PMID 28238834]; FR900359 [PMID 37730182]; N(alpha)-methyl-L-tryptophan [PMID 31054353]; aflatoxin B1 [PMID 30157460]; all-trans-retinoic acid [PMID 33167477]; aristolochic acid A [PMID 33212167]; benzo[a]pyrene [PMID 27901495]; benzo[a]pyrene diol epoxide I [PMID 26238291]; butanal [PMID 26079696]; cisplatin [PMID 27392435]; cyclosporin A [PMID 25562108]; dicrotophos [PMID 28302478]; dorsomorphin [PMID 27188386]; doxorubicin [PMID 29803840]; lead(0) [PMID 28903495]; paracetamol [PMID 26690555]; perfluorooctanoic acid [PMID 36326898]; sodium arsenite [PMID 24570342]; sunitinib [PMID 31533062]; thimerosal [PMID 27188386]; valproic acid [PMID 29154799].
PITPNM2 is in a complex with RORA.